H1f4 (MGI:MGI:1931527)
GO-CAM causal activity model. Organism: Mus musculus.

Annotated activities:
- H1f4 has DNA binding [direct assay: PMID 15562002]
- H1f4 acts causally upstream of or within negative regulation of transcription by RNA polymerase II [genetic interaction: PMID 22083958]
- H1f4 acts causally upstream of or within chromatin organization [mutant phenotype: PMID 12808097]
- H1f4 acts causally upstream of or within regulation of transcription by RNA polymerase II [mutant phenotype: PMID 22701719]
- H1f4 has protein binding; input Nasp [physical interaction: PMID 10893414]
- H1f4 has structural constituent of chromatin [mutant phenotype: PMID 12808097]